DAPK2 (Homo sapiens): relations recorded in PhosphoSitePlus

DAPK2 controls phosphorylation of MAPT [PMID 9614189, 9832145, 10090741, 11104762, 11520988, 12387894 and 42 more]; RPTOR [PMID 18722121, 20169205, 21071439, 21325048, 25361081, 27251275].